4-tert-octylphenol
Onychostoma barbatulum, Comparative Toxicogenomics Database, MeSH C105260

4-tert-octylphenol results in increased expression of mRNA:
- ESR1, ESR2 (PMID 17258427)
